MNXR191973: Maltose exchange

Reaction: D-maltose (MNXM1106000) [side 1] = D-maltose (MNXM1106000) [side 2]
Mass and charge balanced. Transport between compartments.
Compounds:
- D-maltose (MNXM1106000; chebi:17306), C12H22O11, charge 0, SMILES OC[C@H]1O[C@H](O[C@H]2[C@H](O)[C@@H](O)C(O)O[C@@H]2CO)[C@H](O)[C@@H](O)[C@@H]1O

The same reaction in each source database:
- BiGG EX_malt_e (Maltose exchange): Maltose C12H22O11 [model boundary] = Maltose C12H22O11 [extracellular]
- BiGG HMR_8588 (HMR 8588): Maltose C12H22O11 [lysosome] = Maltose C12H22O11 [cytosol]
- BiGG MALTt1r (Maltose transport (uniport)): Maltose C12H22O11 [cytosol] = Maltose C12H22O11 [extracellular]
- BiGG MALTtexi (MaltoseMaltotriose transport via diffusion (extracellular to periplasm) irreversible): Maltose C12H22O11 [periplasm] = Maltose C12H22O11 [extracellular]
- MetaCyc RXN-14351: maltose [inside] => maltose [outside]
- MetaCyc RXN0-1741: maltose [outside] => maltose [inside]
- MetaCyc TRANS-RXN-239: maltose [inside] => maltose [outside]
- MetaCyc TRANS-RXN0-575: maltose [outside] => maltose [inside]
- Rhea 33171: D-maltose(in) = D-maltose(out)
- SABIO-RK 11211: Maltose [inside] <=> Maltose [outside]
- ModelSEED rxn08874 (maltoseMaltotriose transport via diffusion (extracellular to periplasm) irreversible; MALTtexi; RXN0-1741.ce; TRANS-RXN4LZ-4.cd; maltoseMaltotriose transport via diffusion irreversible): Maltose [inside] = Maltose [outside]
- ModelSEED rxn28586 (RXN0-1741.ce; TRANS-RXN4LZ-4.cd; maltoseMaltotriose transport via diffusion irreversible): Maltose [outside] = Maltose [inside]
- ModelSEED rxn29235 (TRANS-RXN4LZ-4.cd; RXN0-1741.ce; maltoseMaltotriose transport via diffusion irreversible): Maltose [inside] = Maltose [outside]
- ModelSEED rxn29412 (TRANS-RXNAVI-26433.ce.brachyexp.CPD-3609_CPD-3609; RXN0-1741.ce; TRANS-RXN4LZ-4.cd; maltoseMaltotriose transport via diffusion irreversible): Maltose [outside] = Maltose [inside]
- ModelSEED rxn33187 (RXN0-1741.ce; TRANS-RXN4LZ-4.cd; TR_met958_c_v; maltoseMaltotriose transport via diffusion irreversible): Maltose [inside] = Maltose [outside]
- ModelSEED rxn33191 (RXN0-1741.ce; TRANS-RXN4LZ-4.cd; TR_met958_c_p; maltoseMaltotriose transport via diffusion irreversible): Maltose [inside] = Maltose [outside]
